RHEA:21668: ABC-type glycerol 3-phosphate transporter

Enzyme classification: EC 7.6.2.10, ABC-type glycerol 3-phosphate transporter
Equation: sn-glycerol 3-phosphate(out) + ATP + H2O = sn-glycerol 3-phosphate(in) + ADP + phosphate + H(+)
Left side:
- sn-glycerol 3-phosphate [sn-glycerol 3-phosphate(2−)] (outside): CHEBI:57597; formula C3H7O6P, charge -2; SMILES O=P([O-])([O-])OC[C@H](O)CO
- ATP [ATP(4−)]: CHEBI:30616; formula C10H12N5O13P3, charge -4; SMILES Nc1ncnc2c1ncn2[C@@H]1O[C@H](COP(=O)([O-])OP(=O)([O-])OP(=O)([O-])[O-])[C@@H](O)[C@H]1O
- H2O [water]: CHEBI:15377; formula H2O, charge 0; SMILES O
Right side:
- sn-glycerol 3-phosphate [sn-glycerol 3-phosphate(2−)] (inside): CHEBI:57597; formula C3H7O6P, charge -2; SMILES O=P([O-])([O-])OC[C@H](O)CO
- ADP [ADP(3−)]: CHEBI:456216; formula C10H12N5O10P2, charge -3; SMILES Nc1ncnc2c1ncn2[C@@H]1O[C@H](COP(=O)([O-])OP(=O)([O-])[O-])[C@@H](O)[C@H]1O
- phosphate [hydrogenphosphate]: CHEBI:43474; formula HO4P, charge -2; SMILES O=P([O-])([O-])O
- H(+) [hydron]: CHEBI:15378; formula H, charge 1; SMILES [H+]
Reaction SMILES (left to right): O=P([O-])([O-])OC[C@H](O)CO.NC1=NC=NC2=C1N=CN2[C@@H]1O[C@H](COP(=O)([O-])OP(=O)([O-])OP(=O)([O-])[O-])[C@@H](O)[C@H]1O.[H]O[H]>>O=P([O-])([O-])OC[C@H](O)CO.NC1=NC=NC2=C1N=CN2[C@@H]1O[C@H](COP(=O)([O-])OP(=O)([O-])[O-])[C@@H](O)[C@H]1O.O=P([O-])([O-])O.[H+]
Status: approved, transport across a membrane, chemically balanced.
Gene Ontology function: GO:0015430 ABC-type glycerol-3-phosphate transporter activity
Cross-references: EcoCyc ABC-34-RXN; MetaCyc ABC-34-RXN

Enzymes curated in Swiss-Prot (72 proteins, 66 organisms):
- Escherichia coli (strain K12): ugpC, sn-glycerol-3-phosphate import ATP-binding protein UgpC (P10907; experimental; PMID:23013274, PMID:2842304)
- Agrobacterium fabrum (strain C58 / ATCC 33970) (Agrobacterium tumefaciens (strain C58)): ugpC3, sn-glycerol-3-phosphate import ATP-binding protein UgpC 3 (Q8UB29; by sequence model); ugpC2, sn-glycerol-3-phosphate import ATP-binding protein UgpC 2 (Q8UBB7; by sequence model); ugpC1, sn-glycerol-3-phosphate import ATP-binding protein UgpC 1 (Q8UII7; by sequence model)
- Bartonella bacilliformis (strain ATCC 35685 / KC583 / Herrer 020/F12,63): ugpC, sn-glycerol-3-phosphate import ATP-binding protein UgpC (A1URR2; by sequence model)
- Bartonella henselae (strain ATCC 49882 / DSM 28221 / CCUG 30454 / Houston 1) (Rochalimaea henselae): ugpC, sn-glycerol-3-phosphate import ATP-binding protein UgpC (Q6G5J0; by sequence model)
- Bartonella quintana (strain Toulouse) (Rochalimaea quintana): ugpC, sn-glycerol-3-phosphate import ATP-binding protein UgpC (Q6G194; by sequence model)
- Bordetella avium (strain 197N): ugpC, sn-glycerol-3-phosphate import ATP-binding protein UgpC (Q2L0H5; by sequence model)
- Bordetella bronchiseptica (strain ATCC BAA-588 / NCTC 13252 / RB50) (Alcaligenes bronchisepticus): ugpC, sn-glycerol-3-phosphate import ATP-binding protein UgpC (Q7WID6; by sequence model)
- Bordetella parapertussis (strain 12822 / ATCC BAA-587 / NCTC 13253): ugpC, sn-glycerol-3-phosphate import ATP-binding protein UgpC (Q7W6G5; by sequence model)
- Bordetella pertussis (strain Tohama I / ATCC BAA-589 / NCTC 13251): ugpC, sn-glycerol-3-phosphate import ATP-binding protein UgpC (Q7VYN2; by sequence model)
- Bradyrhizobium diazoefficiens (strain JCM 10833 / BCRC 13528 / IAM 13628 / NBRC 14792 / USDA 110): ugpC, sn-glycerol-3-phosphate import ATP-binding protein UgpC (Q89WG0; by sequence model)
- Brucella abortus (strain 2308): ugpC, sn-glycerol-3-phosphate import ATP-binding protein UgpC (Q2YKR8; by sequence model)
- Brucella abortus biovar 1 (strain 9-941): ugpC, sn-glycerol-3-phosphate import ATP-binding protein UgpC (Q578E9; by sequence model)
- Brucella melitensis biotype 1 (strain ATCC 23456 / CCUG 17765 / NCTC 10094 / 16M): ugpC, sn-glycerol-3-phosphate import ATP-binding protein UgpC (Q8YCB1; by sequence model)
- Brucella suis biovar 1 (strain 1330): ugpC, sn-glycerol-3-phosphate import ATP-binding protein UgpC (Q8FW07; by sequence model)
- Burkholderia ambifaria (strain ATCC BAA-244 / DSM 16087 / CCUG 44356 / LMG 19182 / AMMD) (Burkholderia cepacia (strain AMMD)): ugpC, sn-glycerol-3-phosphate import ATP-binding protein UgpC (Q0BIZ6; by sequence model)
- Burkholderia cenocepacia (strain HI2424): ugpC, sn-glycerol-3-phosphate import ATP-binding protein UgpC (A0K3S5; by sequence model)
- Burkholderia lata (strain ATCC 17760 / DSM 23089 / LMG 22485 / NCIMB 9086 / R18194 / 383): ugpC, sn-glycerol-3-phosphate import ATP-binding protein UgpC (Q39KB9; by sequence model)
- Burkholderia mallei (strain ATCC 23344): ugpC, sn-glycerol-3-phosphate import ATP-binding protein UgpC (Q62GB4; by sequence model)
- Burkholderia orbicola (strain AU 1054): ugpC, sn-glycerol-3-phosphate import ATP-binding protein UgpC (Q1BRZ8; by sequence model)
- Burkholderia pseudomallei (strain 1710b): ugpC, sn-glycerol-3-phosphate import ATP-binding protein UgpC (Q3JMW7; by sequence model)
- Burkholderia pseudomallei (strain K96243): ugpC, sn-glycerol-3-phosphate import ATP-binding protein UgpC (Q63Q62; by sequence model)
- Burkholderia thailandensis (strain ATCC 700388 / DSM 13276 / CCUG 48851 / CIP 106301 / E264): ugpC, sn-glycerol-3-phosphate import ATP-binding protein UgpC (Q2SU77; by sequence model)
- Cereibacter sphaeroides (strain ATCC 17023 / DSM 158 / JCM 6121 / CCUG 31486 / LMG 2827 / NBRC 12203 / NCIMB 8253 / ATH 2.4.1.) (Rhodobacter sphaeroides): ugpC, sn-glycerol-3-phosphate import ATP-binding protein UgpC (Q3IX40; by sequence model)
- Cereibacter sphaeroides (strain ATCC 17029 / ATH 2.4.9) (Rhodobacter sphaeroides): ugpC, sn-glycerol-3-phosphate import ATP-binding protein UgpC (A3PRY1; by sequence model)
- Chromobacterium violaceum (strain ATCC 12472 / DSM 30191 / JCM 1249 / CCUG 213 / NBRC 12614 / NCIMB 9131 / NCTC 9757 / MK): ugpC, sn-glycerol-3-phosphate import ATP-binding protein UgpC (Q7NRX5; by sequence model)
- Chromohalobacter israelensis (strain ATCC BAA-138 / DSM 3043 / CIP 106854 / NCIMB 13768 / 1H11) (Chromohalobacter salexigens): ugpC, sn-glycerol-3-phosphate import ATP-binding protein UgpC (Q1QTX6; by sequence model)
- Cupriavidus metallidurans (strain ATCC 43123 / DSM 2839 / NBRC 102507 / CH34) (Ralstonia metallidurans): ugpC, sn-glycerol-3-phosphate import ATP-binding protein UgpC (Q1LLP5; by sequence model)
- Cupriavidus necator (strain ATCC 17699 / DSM 428 / KCTC 22496 / NCIMB 10442 / H16 / Stanier 337) (Ralstonia eutropha): ugpC, sn-glycerol-3-phosphate import ATP-binding protein UgpC (Q0K998; by sequence model)
- Cupriavidus pinatubonensis (strain JMP 134 / LMG 1197) (Cupriavidus necator (strain JMP 134)): ugpC, sn-glycerol-3-phosphate import ATP-binding protein UgpC (Q46ZM0; by sequence model)
- Escherichia coli (strain UTI89 / UPEC): ugpC, sn-glycerol-3-phosphate import ATP-binding protein UgpC (Q1R5H8; by sequence model)
- Escherichia coli O157:H7: ugpC, sn-glycerol-3-phosphate import ATP-binding protein UgpC (Q8X6U5; by sequence model)
- Escherichia coli O1:K1 / APEC: ugpC, sn-glycerol-3-phosphate import ATP-binding protein UgpC (A1AGY1; by sequence model)
- Escherichia coli O6:H1 (strain CFT073 / ATCC 700928 / UPEC): ugpC, sn-glycerol-3-phosphate import ATP-binding protein UgpC (Q8FCQ2; by sequence model)
- Escherichia coli O6:K15:H31 (strain 536 / UPEC): ugpC, sn-glycerol-3-phosphate import ATP-binding protein UgpC (Q0TC10; by sequence model)
- Jannaschia sp. (strain CCS1): ugpC, sn-glycerol-3-phosphate import ATP-binding protein UgpC (Q28QL7; by sequence model)
- Mesorhizobium japonicum (strain LMG 29417 / CECT 9101 / MAFF 303099) (Mesorhizobium loti (strain MAFF 303099)): ugpC, sn-glycerol-3-phosphate import ATP-binding protein UgpC (Q98G42; by sequence model)
- Paraburkholderia xenovorans (strain LB400): ugpC, sn-glycerol-3-phosphate import ATP-binding protein UgpC (Q13TV1; by sequence model)
- Paracoccus denitrificans (strain Pd 1222): ugpC, sn-glycerol-3-phosphate import ATP-binding protein UgpC (A1B9Q7; by sequence model)
- Pectobacterium atrosepticum (strain SCRI 1043 / ATCC BAA-672) (Erwinia carotovora subsp. atroseptica): ugpC, sn-glycerol-3-phosphate import ATP-binding protein UgpC (Q6CZ34; by sequence model)
- Psychromonas ingrahamii (strain DSM 17664 / CCUG 51855 / 37): ugpC, sn-glycerol-3-phosphate import ATP-binding protein UgpC (A1SWH9; by sequence model)
- Ralstonia nicotianae (strain ATCC BAA-1114 / GMI1000) (Ralstonia solanacearum): ugpC, sn-glycerol-3-phosphate import ATP-binding protein UgpC (Q8XZX8; by sequence model)
- Rhizobium etli (strain ATCC 51251 / DSM 11541 / JCM 21823 / NBRC 15573 / CFN 42): ugpC3, sn-glycerol-3-phosphate import ATP-binding protein UgpC 3 (Q2K1C8; by sequence model); ugpC2, sn-glycerol-3-phosphate import ATP-binding protein UgpC 2 (Q2K4V4; by sequence model); ugpC1, sn-glycerol-3-phosphate import ATP-binding protein UgpC 1 (Q2K6L3; by sequence model)
- Rhizobium johnstonii (strain DSM 114642 / LMG 32736 / 3841) (Rhizobium leguminosarum bv. viciae): ugpC3, sn-glycerol-3-phosphate import ATP-binding protein UgpC 3 (Q1M589; by sequence model); ugpC2, sn-glycerol-3-phosphate import ATP-binding protein UgpC 2 (Q1M8R6; by sequence model); ugpC1, sn-glycerol-3-phosphate import ATP-binding protein UgpC 1 (Q1MCN6; by sequence model)
- Rhizobium meliloti (strain 1021) (Ensifer meliloti) (Sinorhizobium meliloti): ugpC, sn-glycerol-3-phosphate import ATP-binding protein UgpC (Q92WD6; by sequence model)
- Rhodopseudomonas palustris (strain ATCC BAA-98 / CGA009): ugpC, sn-glycerol-3-phosphate import ATP-binding protein UgpC (Q6NDQ0; by sequence model)
- Rhodopseudomonas palustris (strain BisA53): ugpC, sn-glycerol-3-phosphate import ATP-binding protein UgpC (Q07UI9; by sequence model)
- Rhodopseudomonas palustris (strain BisB18): ugpC, sn-glycerol-3-phosphate import ATP-binding protein UgpC (Q21CA3; by sequence model)
- Rhodopseudomonas palustris (strain BisB5): ugpC, sn-glycerol-3-phosphate import ATP-binding protein UgpC (Q13ER6; by sequence model)
- Rhodopseudomonas palustris (strain HaA2): ugpC, sn-glycerol-3-phosphate import ATP-binding protein UgpC (Q2J2E9; by sequence model)
- Roseobacter denitrificans (strain ATCC 33942 / OCh 114) (Erythrobacter sp. (strain OCh 114)) (Roseobacter denitrificans): ugpC, sn-glycerol-3-phosphate import ATP-binding protein UgpC (Q164Y5; by sequence model)
- Ruegeria pomeroyi (strain ATCC 700808 / DSM 15171 / DSS-3) (Silicibacter pomeroyi): ugpC, sn-glycerol-3-phosphate import ATP-binding protein UgpC (Q5LX21; by sequence model)
- Ruegeria sp. (strain TM1040) (Silicibacter sp.): ugpC, sn-glycerol-3-phosphate import ATP-binding protein UgpC (Q1GID1; by sequence model)
- Salmonella choleraesuis (strain SC-B67): ugpC, sn-glycerol-3-phosphate import ATP-binding protein UgpC (Q57IS3; by sequence model)
- Salmonella paratyphi A (strain ATCC 9150 / SARB42): ugpC, sn-glycerol-3-phosphate import ATP-binding protein UgpC (Q5PJL1; by sequence model)
- Salmonella typhi: ugpC, sn-glycerol-3-phosphate import ATP-binding protein UgpC (Q8Z245; by sequence model)
- Salmonella typhimurium (strain LT2 / SGSC1412 / ATCC 700720): ugpC, sn-glycerol-3-phosphate import ATP-binding protein UgpC (Q8ZLF4; by sequence model)
- Shigella boydii serotype 4 (strain Sb227): ugpC, sn-glycerol-3-phosphate import ATP-binding protein UgpC (Q31VH5; by sequence model)
- Shigella sonnei (strain Ss046): ugpC, sn-glycerol-3-phosphate import ATP-binding protein UgpC (Q3YW77; by sequence model)
- Vibrio cholerae serotype O1 (strain ATCC 39315 / El Tor Inaba N16961): ugpC, sn-glycerol-3-phosphate import ATP-binding protein UgpC (Q9KRT4; by sequence model)
- Vibrio vulnificus (strain CMCP6): ugpC, sn-glycerol-3-phosphate import ATP-binding protein UgpC (Q8D954; by sequence model)
- Vibrio vulnificus (strain YJ016): ugpC, sn-glycerol-3-phosphate import ATP-binding protein UgpC (Q7MLB8; by sequence model)
- Yersinia enterocolitica serotype O:8 / biotype 1B (strain NCTC 13174 / 8081): ugpC, sn-glycerol-3-phosphate import ATP-binding protein UgpC (A1JIE0; by sequence model)
- Yersinia pestis: ugpC, sn-glycerol-3-phosphate import ATP-binding protein UgpC (Q74R28; by sequence model)
- Yersinia pestis bv. Antiqua (strain Antiqua): ugpC, sn-glycerol-3-phosphate import ATP-binding protein UgpC (Q1CBH2; by sequence model)
- Yersinia pestis bv. Antiqua (strain Nepal516): ugpC, sn-glycerol-3-phosphate import ATP-binding protein UgpC (Q1CNC6; by sequence model)
- Yersinia pseudotuberculosis serotype I (strain IP32953): ugpC, sn-glycerol-3-phosphate import ATP-binding protein UgpC (Q66FU4; by sequence model)

Literature: PMID:363686
